Regulation of NPAS4 gene transcription

Organism: Homo sapiens
Source: Reactome R-HSA-9768777

Transcription of the NPAS4 gene is positively regulated by neuronal stimulation-related increase in intracellular calcium levels (Lin et al. 2008; Zhang et al. 2009, Mellström et al. 2014; Lobos et al. 2021).
In the absence of neuronal activity induced calcium influx, KCNIP3 (DREAM) binds to the promoter of the NPAS4 gene and represses NPAS4 transcription (Mellström et al. 2014). In non-neuronal cells, REST protein represses transcription of the NPAS4 gene (Bersten et al. 2014). In neuronal cells, REST may have a dual effect on NPAS4 expression: acting as a positive regulator of NPAS4 transcription early upon neuronal excitation and as a negative regulator at later time points, allowing NPAS4 to return to basal levels (Prestigio et al. 2021). Binding of agonist activated glucocorticoid receptor NR3C1 (also known as GR) to evolutionarily conserved glucocorticoid response elements (GREs) upstream of the NPAS4 gene transcription start site is responsible for stress-induced repression of NPAS4 gene transcription (Furukawa Hibi et al. 2012). Chronic restraint stress as well as corticosterone injection also reduce Npas4 gene expression in the mouse hippocampus (Yun et al. 2010). Though mechanisms remain to be delineated, HDAC5 was reported by multiple studies to contribute to NPAS4 gene repression (Taniguchi et al. 2017, Hashikawa-Hobara et al. 2021; Lv et al. 2021; Rein et al. 2022). In addition, HDAC3 was reported as the NPAS4 gene repressor during neurodegeneration (Louis Sam Titus et al. 2019).
SRF (Serum response factor) stimulates NPAS4 gene transcription upon neuronal excitation (Kuzniewska et al. 2016, Lösing et al. 2017, Förstner and Knöll 2019). NPAS4 gene transcription is positively regulated by PI3K/AKT signaling (Ooe et al. 2009; Speckmann et al. 2016), and only partially dependent on ERK (MAPK) signaling (Blüthgen et al. 2017). NPAS4 may be one of the EGR1 target genes (Han et al. 2014). Neuronal activity stimulation may trigger the formation of DNA double strand breaks (DSBs) in the promoters of a subset of early-response genes, including FOS, NPAS4, and EGR1, which may contribute to their transcriptional activation (Madabushi et al. 2015). NPAS4 appears to be a downstream target involved in amyloid precursor protein (APP)-dependent regulation of inhibitory synaptic transmission (Opsomer et al. 2020). TET1, a methylcytosine dioxygenase that catalyzes oxidation of 5-methylcytosine (5mC) to 5-hydroxymethylcytosine (5hmC) and promotes DNA demethylation is implicated in transcriptional activation of NPAS4 gene through demethylation of hypermethylated CpG dinucleotides in the NPAS4 gene promoter region (Rudenko et al. 2013). Transcriptional activation of the NPAS4 gene is associated with the appearance of H3K4me3 mark and 5hmC mark at the NPAS4 gene promoter (Webb et al. 2017).
Evidence (PubMed): 31883511, 28349920, 33411316, 28232238, 26052046, 19680447, 34822816, 26663079, 31930559, 20626564, 34855580, 25636686, 23020797, 34389673, 33772088, 32327470, 28716058, 24552706, 24050401, 24291638, 28957664, 19083991, 10078534

Parent pathway: Regulation of NPAS4 gene expression

Steps, following the curated links (steps without a link are placed after those that make their inputs):

Reaction 1: SRF binds NPAS4 gene promoter
SRF + NPAS4 gene → SRF:NPAS4 gene
Compartment: nucleoplasm
Based on studies in mouse, SRF (Serum response factor) binds to the promoter region of the NPAS4 gene upon neuronal excitation (Kuzniewska et al. 2016), when Srf accumulation and phosphorylation are observed (Morris et al. 1999, Herdegen et al. 1997). Two SRF binding sites are highly conserved between human and mouse NPAS4 gene promoters (Kuzniewska et al. 2016).
Where:
  SRF:NPAS4 gene = complex of SRF, NPAS4 gene
Evidence (PubMed): 9300412, 25636686, 10493724
Next: step 2

Reaction 2: SRF stimulates NPAS4 gene transcription
NPAS4 gene [nucleoplasm] → NPAS4 mRNA [cytosol]
Activated by: SRF:NPAS4 gene [nucleoplasm] (active unit: SRF)
Based on studies in mouse neurons, SRF (Serum response factor) stimulates NPAS4 gene transcription (Kuzniewska et al. 2016, Lösing et al. 2017, Förstner and Knöll 2019) by directly binding to evolutionarily conserved SRF binding sites in the promoter region of the NPAS4 gene (Kuzniewska et al. 2016).
Evidence (PubMed): 25636686, 28716058, 31930559
Leads on, in another pathway, to: miR-224 binds NPAS4 mRNA (in Regulation of NPAS4 mRNA translation)

Reaction 3: REST binds promoter and the first intron of NPAS4 gene
REST + NPAS4 gene → REST:NPAS4 gene
Compartment: nucleoplasm
The transcriptional repressor REST binds the first intron and, to a lesser extent, the promoter regions of the NPAS4 gene in both human kidney cell line HEK293T and mouse embryonic stem cells to repress NPAS4 gene transcription in non-neuronal cells (Bersten et al. 2014).
Where:
  REST:NPAS4 gene = complex of REST, NPAS4 gene
Evidence (PubMed): 24291638
Next: step 4

Reaction 4: NPAS4 gene transcription in non-neuronal cells is repressed by REST
NPAS4 gene [nucleoplasm] → NPAS4 mRNA [cytosol]
Inhibited by: REST:NPAS4 gene [nucleoplasm] (active unit: REST)
In non-neuronal cells, REST protein represses transcription of the NPAS4 gene (Bersten et al. 2014). In neuronal cells, REST may have a dual effect on NPAS4 expression: acting as a positive regulator of NPAS4 transcription early upon neuronal excitation and as a negative regulator at later time points, allowing NPAS4 to return to basal levels (Prestigio et al. 2021).
Evidence (PubMed): 24291638, 34855580
Leads on, in another pathway, to: miR-224 binds NPAS4 mRNA (in Regulation of NPAS4 mRNA translation)

Reaction 5: Activated glucocorticoid receptor binds NPAS4 gene promoter
GR:Glucocorticoid ligand dimer + NPAS4 gene → NR3C1:(ALDO,11DCORST,CORST,CORT) dimer:NPAS4 gene
Compartment: nucleoplasm
Based on studies in mouse neuronal cells, agonist-activated glucocorticoid receptor NR3C1 (also known as GR) binds evolutionarily conserved glucocorticoid response elements (GREs) upstream of the NPAS4 gene transcription start site (Furukawa-Hibi et al. 2012).
Where:
  GR:Glucocorticoid ligand dimer = complex of 2 GR:Gluoocorticoid
  GR:Gluoocorticoid = complex of (NR3C1 ligand), NR3C1
  (NR3C1 ligand) = any of ALDO, 11DCORST, CORST, CORT
  ALDO = aldosterone
  11DCORST = 11-deoxycorticosterone
  CORST = corticosterone
  CORT = cortisol
  NR3C1:(ALDO,11DCORST,CORST,CORT) dimer:NPAS4 gene = complex of GR:Glucocorticoid ligand dimer, NPAS4 gene
Evidence (PubMed): 23020797
Next: step 6

Reaction 6: Activated glucocorticoid receptor represses NPAS4 gene transcription
NPAS4 gene [nucleoplasm] → NPAS4 mRNA [cytosol]
Inhibited by: NR3C1:(ALDO,11DCORST,CORST,CORT) dimer:NPAS4 gene [nucleoplasm] (active unit: GR:Glucocorticoid ligand dimer)
Based on studies in mouse neuronal cells, binding of agonist-activated glucocorticoid receptor NR3C1 (also known as GR) to evolutionarily conserved glucocorticoid response elements (GREs) upstream of the NPAS4 gene transcription start site represses NPAS4 gene transcription (Furukawa-Hibi et al. 2012). Chronic restraint stress as well as corticosterone injection reduce Npas4 gene expression in mouse hippocampus (Yun et al. 2010).
Evidence (PubMed): 23020797, 20626564

Reaction 7: KCNIP3 binds NPAS4 gene promoter
DREAM homotetramer + NPAS4 gene → KCNIP3:Mg2+:NPAS4 gene
Compartment: nucleoplasm
Inhibited by: Ca2+
Based on studies in mice, in the absence of neuronal activity-induced calcium influx, KCNIP3 (DREAM) binds to the promoter of the NPAS4 gene and represses NPAS4 transcription (Mellström et al. 2014). KCNIP3 binds to target promoters as a homotetramer (Carrion et al. 1999). Magnesium is required for stable binding of KCNIP3 homotetramers to target DNA. KCNIP3 possesses one high-affinity, constitutive, Mg2+ binding site and two low-affinity Mg2+ sites (Osawa et al. 2005).
Where:
  DREAM homotetramer = complex of 4 KCNIP3:3xMg2+
  KCNIP3:3xMg2+ = complex of KCNIP3, 3 Mg2+
  KCNIP3:Mg2+:NPAS4 gene = complex of DREAM homotetramer, NPAS4 gene
Evidence (PubMed): 15746104, 24366545, 10078534

Reaction 8: NPAS4 gene transcription is repressed by KCNIP3
NPAS4 gene [nucleoplasm] → NPAS4 mRNA [cytosol]
Activated by: Ca2+ [nucleoplasm]
Inhibited by: KCNIP3:Mg2+:NPAS4 gene [nucleoplasm] (active unit: KCNIP3:Mg2+:NPAS4 gene)
Based on studies in mice, in the absence of neuronal activity-induced calcium influx, KCNIP3 (DREAM) is bound to the promoter of the NPAS4 gene and represses NPAS4 transcription (Mellström et al. 2014).
Evidence (PubMed): 24366545
Leads on, in another pathway, to: miR-224 binds NPAS4 mRNA (in Regulation of NPAS4 mRNA translation)

Reaction 9: Ca2+ binds KCNIP3
8 Ca2+ + DREAM homotetramer → KCNIP3:Ca2+:Mg2+ homotetramer + 8 Mg2+
Compartment: nucleoplasm
Upon neuronal activity-induced influx of calcium ions, Ca2+ binds to KCNIP3 homotetramers. Calcium-bound KCNIP3 cannot associate with target DNA sequences (Carrion et al. 1999). Based on studies with mouse Kcnip3, which has amino acid sequence 91% identical to human KCNIP3, Ca2+ binds to two high-affinity sites in Kcnip3 under physiological conditions, when magnesium is present. In the absence of magnesium, Ca2+ can bind to three sites in KCNIP3 (Osawa et al. 2005).
Where:
  KCNIP3:Ca2+:Mg2+ homotetramer = complex of 4 KCNIP3:2xCa2+:Mg2+
  KCNIP3:2xCa2+:Mg2+ = complex of KCNIP3, 2 Ca2+, Mg2+
Evidence (PubMed): 15746104, 10078534

Participating genes (5): KCNIP3, NPAS4, NR3C1, REST, SRF